MNXR96929: Cytosine transport in via proton symport

Reaction: PMF (MNXM01) [side 1] + cytosine (MNXM761) [side 1] = PMF (MNXM01) [side 2] + cytosine (MNXM761) [side 2]
Mass and charge balanced. Transport between compartments.
Compounds:
- PMF (MNXM01; mnx:PMF), H, charge 1, SMILES [H+]
- cytosine (MNXM761; chebi:16040), C4H5N3O, charge 0, SMILES NC1=NC(=O)NC=C1

The same reaction in each source database:
- BiGG CSNt2 (Cytosine transport in via proton symport): Cytosine [cytosol] + H+ [cytosol] = Cytosine [extracellular] + H+ [extracellular]
- BiGG CSNt2pp (Cytosine transport in via proton symport (periplasm)): Cytosine [cytosol] + H+ [cytosol] = Cytosine [periplasm] + H+ [periplasm]
- MetaCyc TRANS-RXN-116 (cytosine:proton symport): H+ [outside] + cytosine [outside] => H+ [inside] + cytosine [inside]
- MetaCyc TRANS-RXN-199: H+ [outside] + cytosine [outside] => cytosine [inside] + H+ [inside]
- Rhea 29935: cytosine(in) + H(+)(in) = cytosine(out) + H(+)(out)
- ModelSEED rxn05527 (TRANS-RXN-199.ce; Purine-cytosine permease FCY2; TRANS-RXN-116.cp; cytosine transport in via proton symport; cytosine:proton symport): H+ [outside] + Cytosine [outside] = H+ [inside] + Cytosine [inside]
- ModelSEED rxn08266 (TRANS-RXN-116.cp; Purine-cytosine permease FCY2; TRANS-RXN-199.ce; cytosine transport in via proton symport; cytosine:proton symport): H+ [outside] + Cytosine [outside] = H+ [inside] + Cytosine [inside]
- VMH CSNt2: h [extracellular] + cytosine [extracellular] => h [cytosol] + cytosine [cytosol]
- VMH CSNt2pp: h [periplasm] + cytosine [periplasm] => h [cytosol] + cytosine [cytosol]
- VMH CSNt6: h [extracellular] + cytosine [extracellular] => h [cytosol] + cytosine [cytosol]
- VMH CSNt6pp: h [periplasm] + cytosine [periplasm] => h [cytosol] + cytosine [cytosol]
